The role of nitric oxide as a regulator of mitochondrial function, metabolism and the hypoxia response
Role of nitric oxide in the maintenance of pluripotency and regulation of the hypoxia response in stem cells. Amparo Beltran-Povea, et al. World J Stem Cells. 2015 Apr 26;7(3):605-617. PMC4404395, F2

The role of nitric oxide as a regulator of mitochondrial function, metabolism and the hypoxia response. The wide range of functions controlled by nitric oxide (NO) is a consequence of its dose-dependent dual roles. Physiological concentrations of NO inhibit cytochrome c oxidase in a reversible manner in competition with O2. This interaction depends on NO and oxygen concentrations and the redox state of the enzyme. Because of this, it has been reported that NO might be a regulator of cell respiration, modulating metabolic changes responsible for an increase in glycolytic pathway flux to maintain energy homeostasis. On the other hand, NO can also regulate the hypoxia response through hypoxia inducible factor-1α (HIF-1α). In a normoxic microenvironment, NO induces HIF-1α accumulation in a mitochondrial-dependent and -independent manner. Hypoxia conditions promote delayed cell differentiation. These facts indicate that NO might maintain pluripotency via regulation of metabolism and the hypoxia response. EM: Energy metabolism.

Candidate Homo sapiens genes, from OCR of the figure and alias matching: HIF1A, NANOG, POU5F1, POU5F1P3, POU5F1P4, SOX2, EP300, CREBBP, EIF4E, OPN1LW, PAG1, PCBP4, SETD2
